Glycolysis in Clostridium botulinum (strain Loch Maree / Type A3)

Class: Carbohydrate degradation

Sub-pathway: D-glyceraldehyde 3-phosphate and glycerone phosphate from D-glucose
Step 2 of 4: Glucose-6-phosphate isomerase, gene pgi (CLK_2695), UniProt B1L1I1, EC 5.3.1.9
  alpha-D-glucose 6-phosphate = beta-D-fructose 6-phosphate [RHEA:11816]
  Location: Cytoplasm
  Function: Catalyzes the reversible isomerization of glucose-6-phosphate to fructose-6-phosphate.
  Evidence for the pathway: by sequence model
Step 3 of 4: ATP-dependent 6-phosphofructokinase, gene pfkA (CLK_2805), UniProt B1L266, EC 2.7.1.11
  beta-D-fructose 6-phosphate + ATP = beta-D-fructose 1,6-bisphosphate + ADP + H(+) [RHEA:16109]
  Cofactors: Mg(2+)
  Regulation: Allosterically activated by ADP and other diphosphonucleosides, and allosterically inhibited by phosphoenolpyruvate.
  Location: Cytoplasm
  Function: Catalyzes the phosphorylation of D-fructose 6-phosphate to fructose 1,6-bisphosphate by ATP, the first committing step of glycolysis.
  Evidence for the pathway: by sequence model

Sub-pathway: D-glyceraldehyde 3-phosphate from glycerone phosphate
Step 1 of 1: Triosephosphate isomerase, gene tpiA (CLK_3410), UniProt B1KTJ6, EC 5.3.1.1
  D-glyceraldehyde 3-phosphate = dihydroxyacetone phosphate [RHEA:18585]
  Location: Cytoplasm
  Evidence for the pathway: by sequence model

Sub-pathway: pyruvate from D-glyceraldehyde 3-phosphate
Step 2 of 5: Phosphoglycerate kinase, gene pgk (CLK_3409), UniProt B1KTJ5, EC 2.7.2.3
  (2R)-3-phosphoglycerate + ATP = (2R)-3-phospho-glyceroyl phosphate + ADP [RHEA:14801]
  Location: Cytoplasm
  Evidence for the pathway: by sequence model
Step 4 of 5: Enolase, gene eno (CLK_3412), UniProt B1KTJ8, EC 4.2.1.11
  (2R)-2-phosphoglycerate = phosphoenolpyruvate + H2O [RHEA:10164]
  Cofactors: Mg(2+)
  Location: Cytoplasm. Secreted. Cell surface
  Evidence for the pathway: by sequence model
